MNXR115040: trimethylsulfonium--tetrahydrofolate N-methyltransferase

Reaction: a 5-methyltetrahydrofolate (MNXM1101162) + dimethyl sulfide (MNXM444) = a tetrahydrofolate (MNXM13027) + trimethylsulfonium (MNXM2438)
Not balanced or not checked.
EC numbers: 2.1.1.19 (trimethylsulfonium--tetrahydrofolate N-methyltransferase)

The same reaction in each source database:
- MetaCyc 2.1.1.19-RXN: a tetrahydrofolate + trimethyl sulfonium = H+ + dimethyl sulfide + a 5-methyltetrahydrofolate
